MNXR160640: Metabolism (Formation/Degradation) of PheAsp

Reaction: L-aspartate (MNXM1364497) + L-phenylalanine (MNXM741664) = Phenylalanyl-Aspartate (MNXM744832) + H2O (WATER)
Mass and charge balanced.
Compounds:
- L-aspartate (MNXM1364497; chebi:29991), C4H6NO4, charge -1, SMILES [NH3+][C@@H](CC(=O)[O-])C(=O)[O-]
- L-phenylalanine (MNXM741664; chebi:58095), C9H11NO2, charge 0, SMILES [NH3+][C@@H](CC1=CC=CC=C1)C(=O)[O-]
- Phenylalanyl-Aspartate (MNXM744832; biggM:pheasp), C13H15N2O5, charge -1, SMILES N[C@H](CC1=CC=CC=C1)C(=O)N[C@@H](CC(=O)[O-])C(=O)O
- H2O (WATER; mnx:WATER), H2O, charge 0, SMILES [H]O[H]

The same reaction in each source database:
- BiGG PHEASPr (Metabolism (Formation/Degradation) of PheAsp): L-Aspartate + L-Phenylalanine = H2O H2O + Phenylalanyl-Aspartate
- VMH PHEASPr: Water + Phenylalanyl-Aspartate => L-aspartate + L-phenylalanine
